Caption: (a) Purine-related enzymes and pathways undergoing an increase in expression, relative to the solvent control, are indicated in red and decreased expression is indicated in green. Metabolites are indicated in black. Ade1, bifunctional purine biosynthetic protein; Xpt1, xanthine-guanine phosphoribosyltransferase; Apt1, adenine phosphoribosyltransferase. Enzymes of the histidine and de novo purine biosythesis converging pathways, glutamine amidotransferase: cyclase and Ade1, are down-regulated in response to gliotoxin. Expression of enzymes involved in the purine salvage pathways, Xpt1 and Apt1, is up-regulated in the presence of H2O2 and gliotoxin, repsectively, relative to a solvent control , . Figure adapted from pathway.yeastgenome.org. (b) Structures of intermediate molecules in the purine and histidine biosynthesis pathway; 5-aminoimidazole ribonucleotide (AIR), N-succinyl-5-aminoimidazole-4-carboxamide ribonucleotide (SAICAR), 5-aminoimidazole-4-carboxamide ribonucleotide (AICAR) and inosine monophosphate (IMP). R5P = ribulose-5-phosphate.
Paper: A Proteomic Approach to Investigating Gene Cluster Expression and Secondary Metabolite Functionality in Aspergillus fumigatus . Rebecca A. Owens, et al. PLoS One. 2014;9(9):e106942. PMC4157829, F4
Pathway figure: A Proteomic Approach to Investigating Gene Cluster Expression and Secondary Metabolite Functionality in Aspergillus fumigatus
